3-galactosyl-N-acetylglucosaminide 4-alpha-L-fucosyltransferase FUT3 (gene FUT3, UniProt Q11126, HMDBP12306); also called Alpha-3-fucosyltransferase FUT3, Blood group Lewis alpha-4-fucosyltransferase, FUTB, Fucosyltransferase 3, Fucosyltransferase III, Lewis FT, FucT-III

Organism: Bos taurus
EC: 2.4.1.65, 2.4.1.152, 2.4.1.-
Specific function: Catalyzes the transfer of L-fucose, from a guanosine diphosphate-beta-L-fucose, to both the subterminal N-acetyl glucosamine (GlcNAc) of type 1 chain (beta-D-Gal-(1->3)-beta-D-GlcNAc) glycolipids and oligosaccharides via an alpha(1,4) linkage, and the subterminal glucose (Glc) or GlcNAc of type 2 chain (beta-D-Gal-(1->4)-beta-D-GlcNAc) oligosaccharides via an alpha(1,3) linkage, independently of the presence of terminal alpha-L-fucosyl-(1,2) moieties on the terminal galactose of these acceptors and participates in the blood groups Lewis determination and expression of Lewis a (Le(a)), lewis b (Le(b)), Lewis x/SSEA-1 (Le(x)) and lewis y (Le(y)) antigens. Also catalyzes the transfer of L-fucose to subterminal GlcNAc of sialyl- and disialyl-lactotetraosylceramide to produce sialyl Lewis a (sLe(a)) and disialyl Lewis a via an alpha(1,4) linkage and therefore may regulate cell surface sialyl Lewis a expression and consequently regulates adhesive properties to E-selectin, cell proliferation and migration. Catalyzes the transfer of an L-fucose to 3'-sialyl-N-acetyllactosamine by an alpha(1,3) linkage, which allows the formation of sialyl-Lewis x structure and therefore may regulate the sialyl-Lewis x surface antigen expression and consequently adhesive properties to E-selectin. Prefers type 1 chain over type 2 acceptors. Type 1 tetrasaccharide is a better acceptor than type 1 disaccharide suggesting that a beta anomeric configuration of GlcNAc in the substrate is preferred. Lewis-positive (Le(+)) individuals have an active enzyme while Lewis-negative (Le(-)) individuals have an inactive enzyme.
Domains: Glyco_transf_10 (PF00852), Glyco_tran_10_N (PF17039)

Associated metabolites:
3'-Sialyl-N-acetyllactosamine; Lewis b

Pathways:
protein glycosylation

Gene Ontology:
Biological process: protein glycosylation; regulation of cell proliferation; positive regulation of cell-cell adhesion; fucosylation; oligosaccharide metabolic process; regulation of cell migration
Cellular component: Golgi cisterna membrane; integral to membrane
Molecular function: 4-galactosyl-N-acetylglucosaminide 3-alpha-L-fucosyltransferase activity; alpha-(1->3)-fucosyltransferase activity; 3-galactosyl-N-acetylglucosaminide 4-alpha-L-fucosyltransferase activity

References:
PMID 9079712, PMID 10555285